Lanosterol synthase (gene LSS, UniProt P48449, HMDBP00430, locus 21q22.3); also called 2,3-epoxysqualene--lanosterol cyclase, OSC, Oxidosqualene--lanosterol cyclase, hOSC

Organism: Homo sapiens
Type: enzyme
EC: 5.4.99.7
Location: Peripheral membrane protein; Endoplasmic reticulum membrane
General function: Involved in catalytic activity
Specific function: Catalyzes the cyclization of (S)-2,3 oxidosqualene to lanosterol, a reaction that forms the sterol nucleus.
Domains: Prenyltrans (PF00432)

Reactions:
(3S)-2,3-epoxy-2,3-dihydrosqualene = Lanosterol (experimental data)
(S)-2,3-Epoxysqualene = Lanosterol (experimental data; R03199)

Pathways:
Alendronate Action Pathway (SMP00095); Atorvastatin Action Pathway (SMP00131); Cerivastatin Action Pathway (SMP00111); CHILD Syndrome (SMP00387); Cholesteryl ester storage disease (SMP00508); Chondrodysplasia Punctata II, X Linked Dominant (CDPX2) (SMP00388); Desmosterolosis (SMP00386); Fluvastatin Action Pathway (SMP00119); Hyper-IgD syndrome (SMP00509); Hypercholesterolemia (SMP00209); Ibandronate Action Pathway (SMP00079); lanosterol biosynthesis; Lovastatin Action Pathway (SMP00099); Lysosomal Acid Lipase Deficiency (Wolman Disease) (SMP00319); Mevalonic aciduria (SMP00510); Pamidronate Action Pathway (SMP00117); Pravastatin Action Pathway (SMP00089); Risedronate Action Pathway (SMP00112); Rosuvastatin Action Pathway (SMP00092); Simvastatin Action Pathway (SMP00082); Smith-Lemli-Opitz Syndrome (SLOS) (SMP00389); Steroid biosynthesis (map00100); Steroid Biosynthesis (SMP00023); Wolman disease (SMP00511); Zoledronate Action Pathway (SMP00107)

Associated metabolites:
(S)-2,3-Epoxysqualene; Lanosterol

Gene Ontology:
Biological process: cholesterol biosynthetic process
Cellular component: endoplasmic reticulum membrane; lipid particle
Function: intramolecular transferase activity; isomerase activity; catalytic activity
Molecular function: lanosterol synthase activity

References:
PMID 15489334, PMID 7639730, PMID 8593458, PMID 10598817, PMID 14766201, PMID 8655142, PMID 15525992